Reaction: 5-Hydroxymethyl-2-furaldehyde + H2O + Oxygen <=> 5-Hydroxymethyl-2-furoate + Hydrogen peroxide
KEGG reaction R10216

Equation:
5-Hydroxymethyl-2-furaldehyde + H2O + Oxygen <=> 5-Hydroxymethyl-2-furoate + Hydrogen peroxide

Compounds:
H2O (C00001, H2O)
Oxygen (C00007, O2)
Hydrogen peroxide (C00027, H2O2)
5-Hydroxymethyl-2-furaldehyde (C11101, C6H6O3)
5-Hydroxymethyl-2-furoate (C20448, C6H6O4)

Substrate-product pairs:
5-Hydroxymethyl-2-furaldehyde / 5-Hydroxymethyl-2-furoate (RC00075)
Oxygen / Hydrogen peroxide (RC02755)

Orthologs:
5-(hydroxymethyl)furfural/furfural oxidase (hmfH, K16873)
